SynGO synapse annotation of Rgs9
GO-CAM causal activity model. Organism: Mus musculus.
Rationale: Fig.3: "RGS9-2 and R7BP share the same subcellular localization in striatum" - " A-C, Immunoparticles for RGS9-2 were detected associated or close (arrows) to the extrasynaptic plasma membrane of dendritic shafts (Den) and dendritic spines (s) establishing excitatory asynapses with axon terminals (b). Some immunoparticles for RGS9-2 were also detected intracellularly (crossed arrows) associated with intracellular membranes of dendritic shafts and spines. To a lesser extent, RGS9-2 immunoparticles were detected at presynaptic sites associated with the plasma membrane of axon terminals (b) (arrowheads).". Experimental description: Materials and methods section: "Immunogold electron microscopy" -Literal: " Electron microscopic examination of immunoreactivity for RGS9-2 and R7BP in the striatum of WT and RGS9-2 KO and R7BP KO mice was performed as described previously...."
Gene products: Rgs9

Annotated activities:
1. activity of Rgs9 [PMID 18094251]
   occurs in: presynaptic membrane (part of striatum) [PMID 18094251]